Possible Homo sapiens genes, matched automatically to the figure's text: TCAP, FAS, DBI

Caption: Overview of metabolic pathways involved in oil palm seed germination showing the role of the haustorium. For clarity, this figure does not show all intermediates, transporters and possible metabolic routes, and does not recall time windows for reserve utilization (shown in ). Enzymes discussed in text are in bold grey. Reactive oxygen species (ROS) generation and mitigation is shown in red. Coenzyme A cycle and synthesis are shown in light blue. Sucrose synthesis from galactomannanes degradation is shown in thick black arrows. Abbreviations: 2OIV, 2-oxoisovalerate; ACBP, acyl-CoA binding proteins; βEM, β-endomannanases; FABP, fatty acid binding proteins; FAs, fatty acids; ROS, Reactive oxygen species; TAG, triacylglycerols; TCAP, tricarboxylic acid pathway; UDPG, UDP-glucose. Here, oil bodies are shown as comprising oleosins (see further discussion in main text).
Paper: Seed Germination in Oil Palm (Elaeis guineensis Jacq.): A Review of Metabolic Pathways and Control Mechanisms. Jing Cui, et al. Int J Mol Sci. 2020 Jun;21(12):4227. PMC7352862, F4
Pathway figure: Metabolic pathways involved in oil palm seed germination showing the role of the haustorium
